Organism: Homo sapiens
Source: DisGeNet, disease

Members (8):
ABCB11, F2RL1, HRH1, HRH4, OPRM1, SCN9A, TAC1, TPSAB1

Category: Pruritus